Simplified mechanism of action of immunosuppressive drugs
Immunosuppressive Agents—Effects on the Cardiovascular System and Selected Metabolic Aspects: A Review. Bianka Opałka, et al. J Clin Med. 2023 Nov;12(21). PMC10647341, F1

Simplified mechanism of action of immunosuppressive drugs. MHC II—major histocompatibility complex class II; Ag—antigen; TCR—T-cell receptor; P—phosphate; NFAT—nuclear factor of activated T cells; FK-BP—FK506-binding protein; Cphn A—cyclophilin A; IL-2—interleukin 2; mTOR—mammalian target of rapamycin; LC—lipocortin; PLA2—phospholipase A2; GCR—glucocorticoid receptor; GCSs—glucocorticoids; AZA—azathioprine; MMF—mycophenolate mofetil; RAP—rapamycin; FK-506—tacrolimus; CsA—cyclosporin A. 1. Antigen-presenting cell presents an antigen to a T cell, leading to an inflammatory response 2. Dephosphorylation of NFAT complex by calcineurin, a Ca2+ ion-dependent phosphatase. 3. Activation of IL-2 transcription through active NFAT complex. 4. IL-2 production 5. Induction of the CD25 receptor by IL-2, leading to the activation of the mTOR signaling pathway (whose core consists of two protein complexes—mTORC1 and mTORC2), which leads to T-lymphocyte proliferation and IL production. 6. CsA binds to cyclophilin to form a complex that inhibits calcineurin. 7. FK-506 binds to FK-BP, leading to the inhibition of calcineurin. 8. RAP inhibits the mTOR pathway. 9. AZA and MMF inhibit DNA synthesis, blocking proliferation and IL production. 10. Active GCR receptor complex inhibits COX-2 transcription. 11. Active GCR receptor complex stimulates lipocortin production, which leads to the inhibition of PLA2

Possible Homo sapiens genes, matched automatically to the figure's text: IL2, HLA-C, ERCC8, CSH1, HSPA9, IL2RA, ISG20, NFATC1, NFATC2, NFATC3, NFATC4, NFAT5, MTOR, RPTOR, LRPAP1, MAPKAP1, RICTOR, MLST8, TRBV20OR9-2, TRA, TRB, TRD, TRG, PLA2G1B, PLA2G2A, PLA2G6, PLA2G3, PLA2G5, PLA2G7, PLA2G10, PLA2G12A, PLA2G12B, PLA2G2C, PLA2G2D, PLA2G2E, PLA2G2F, PLA2G4A, PLA2G4C, PLA2G4D, PTGS2, NR3C1, GCLC, UGCG
